Relations of Homo sapiens aldehyde in HumanCyc, through Pathway Commons
These relations were computed from reaction records, so a cited paper may support only one of the underlying steps.

aldehyde is produced from an aliphatic amine; primary amine.
aldehyde is used to produce carboxylic acid anion; hydrogen donor; hydrogen peroxide.
aldehyde reacts with acceptor.